3,3',5'-Triiodo-L-thyronine (cpd19082) in ModelSEED biochemistry

formula C15H12I3NO4, charge 0, mass 651.0; SMILES [NH3+][C@@H](Cc1ccc(Oc2cc(I)c(O)c(I)c2)c(I)c1)C(=O)[O-]; InChIKey HZCBWYNLGPIQRK-LBPRGKRZSA-N

Synonyms: (2S)-2-azaniumyl-3-[4-(4-hydroxy-3,5-diiodophenoxy)-3-iodophenyl]propanoate; 3,3',5'-Triiodothyronine; 4-(4-hydroxy-3,5-diiodophenoxy)-3-iodophenylalanine; O-(4-hydroxy-3,5-diiodophenyl)-3-iodotyrosine; Reverse triiodothyronine; rT3; reverse triiodothyronine; triiodothyronine, reverse

KEGG C07639; MetaCyc CPD-10813; ChEBI 57261

Formed in:
- Adenosine 3-5-bisphosphate + H+ + 3,3',5'-triiodo-L-thyronine sulfate => 3-phosphoadenylylsulfate + 3,3',5'-Triiodo-L-thyronine (rxn56419)
Consumed in:
- H+ + I- + A + 3,3',5'-Triiodo-L-thyronine <=> T4 + AH2 (rxn15663, EC 1.97.1.11)
- H+ + I- + 3,3',5'-Triiodo-L-thyronine + Acceptor <=> Donor-H2 + 3,3',5,5'-tetraiodo-L-thyronine (rxn17371, EC 1.97.1.11)
- 3,3',5'-Triiodo-L-thyronine + Donor-H2 <=> H+ + I- + Acceptor + 2-amino-3-[4-(4-hydroxy-3-iodophenoxy)-3-iodophenyl]propanoic acid (rxn20959, EC 1.97.1.10)
- 3,3',5'-Triiodo-L-thyronine + Donor-H2 <=> H+ + I- + Acceptor + 3',5'-diiodo-L-thyronine (rxn22334)
- I- + 3,3',5'-Triiodo-L-thyronine + Sulfur-Acceptors <=> H+ + T4 + Donor-H2 (rxn49234)